[amino-group carrier protein]-C-terminal-L-glutamate (cpd43281) in ModelSEED biochemistry

Formed in:
- H2O + [amino-group carrier protein]-C-terminal-gamma-(L-lysyl)-L-glutamate <=> L-Lysine + [amino-group carrier protein]-C-terminal-L-glutamate (rxn52673)
- H2O + [amino-group carrier protein]-C-terminal-gamma-(L-ornithyl)-L-glutamate <=> Ornithine + [amino-group carrier protein]-C-terminal-L-glutamate (rxn53348)
Consumed in:
- ATP + L-2-Aminoadipate + [amino-group carrier protein]-C-terminal-L-glutamate <=> ADP + Phosphate + H+ + [amino-group carrier protein]-C-terminal-N-(1,4-dicarboxybutan-1-yl)-L-glutamine (rxn51462)
- ATP + L-Glutamate + [amino-group carrier protein]-C-terminal-L-glutamate <=> ADP + Phosphate + H+ + [amino-group carrier protein]-C-terminal-gamma-(L-glutamyl)-L-glutamate (rxn53339)